Glucocorticoids
organism not stated, Comparative Toxicogenomics Database, MeSH D005938

Glucocorticoids results in decreased expression of:
- BCL2 (PMID 16007339)
- IL2 (PMID 10878284)

Glucocorticoids results in increased activity of protein mutant form:
- AR (PMID 28757136)

Glucocorticoids results in increased expression of protein:
- MT1 (PMID 7254320)

Glucocorticoids binds to protein:
- NR3C1 (PMID 24555085)

Interactions in context:
- Estrogens inhibits the reaction [Glucocorticoids results in decreased expression of BCL2] (PMID 16007339)
- CYP3A4 protein results in increased metabolism of Glucocorticoids (PMID 24555085)
- [[Glucocorticoids binds to NR3C1 protein] which results in increased expression of NR1I2] which results in increased expression of CYP3A4 (PMID 24555085)
- [[Glucocorticoids binds to NR3C1 protein] which results in increased expression of NR1I3] which results in increased expression of CYP3A4 (PMID 24555085)
- CYP3A5 protein results in increased metabolism of Glucocorticoids (PMID 24555085)
- [[Glucocorticoids binds to NR3C1 protein] which results in increased expression of NR1I2] which results in increased expression of CYP3A5 (PMID 24555085)
- [[Glucocorticoids binds to NR3C1 protein] which results in increased expression of NR1I3] which results in increased expression of CYP3A5 (PMID 24555085)
- CYP3A7 protein results in increased metabolism of Glucocorticoids (PMID 24555085)
- [[Glucocorticoids binds to NR3C1 protein] which results in increased expression of NR1I2] which results in increased expression of CYP3A7 (PMID 24555085)
- [[Glucocorticoids binds to NR3C1 protein] which results in increased expression of NR1I3] which results in increased expression of CYP3A7 (PMID 24555085)
- HSD11B1 protein results in increased metabolism of Glucocorticoids (PMID 17628001)
- HSD11B1 results in increased abundance of Glucocorticoids (PMID 20410225)
- HSD11B2 protein affects the susceptibility to Glucocorticoids (PMID 9683905)
- HSD3B1 protein results in increased oxidation of and results in decreased activity of Glucocorticoids (PMID 16079965)
- [Glucocorticoids binds to NR3C1 protein] which results in increased expression of NR1I2 (PMID 24555085)
- [Glucocorticoids binds to NR3C1 protein] which results in increased expression of NR1I3 (PMID 24555085)
- Glucocorticoids binds to and results in increased activity of NR3C1 protein (PMID 30310815)
- STAR protein affects the chemical synthesis of Glucocorticoids (PMID 22100783)

Effects on cell and tissue processes:
- Dactinomycin inhibits the reaction [Glucocorticoids results in increased apoptotic process], in Thymus Gland (PMID 8694823)
- Glucocorticoids results in increased apoptotic process, in Thymus Gland (PMID 8694823)
- CD4 protein inhibits the reaction [Glucocorticoids results in increased cell death], in Thymocytes (PMID 7495746)
- CD8A protein inhibits the reaction [Glucocorticoids results in increased cell death], in Thymocytes (PMID 7495746)
- Glucocorticoids results in increased cell death, in Thymocytes (PMID 7495746)
- [ITGAL protein binds to ITGB2 protein] inhibits the reaction [Glucocorticoids results in increased cell death], in Thymocytes (PMID 7495746)
- Tacrolimus inhibits the reaction [CD4 protein inhibits the reaction [Glucocorticoids results in increased cell death]], in Thymocytes (PMID 7495746)
- Tacrolimus inhibits the reaction [CD8A protein inhibits the reaction [Glucocorticoids results in increased cell death]], in Thymocytes (PMID 7495746)
- Tacrolimus inhibits the reaction [[ITGAL protein binds to ITGB2 protein] inhibits the reaction [Glucocorticoids results in increased cell death]], in Thymocytes (PMID 7495746)
- Glucocorticoids results in decreased cell differentiation, in Hippocampus, Neurons (PMID 17473392)
- Glucocorticoids results in decreased cell population proliferation, in Hippocampus (PMID 17473392)
- Glucocorticoids affects glucose homeostasis, in Serum (PMID 30310815)
- [Glucocorticoids binds to and results in increased activity of NR3C1 protein] which results in increased positive regulation of DNA-binding transcription factor activity (PMID 30310815)
- Glucocorticoids results in increased regulation of blood pressure, in Cardiovascular System (PMID 11082166)
- Glucocorticoids affects regulation of lipid storage, in Adipose Tissue (PMID 30310815)
